Pathway figure: Klotho promotes AMPK activity and maintains renal vascular integrity by regulating the YAP signaling pathway
Paper: Klotho promotes AMPK activity and maintains renal vascular integrity by regulating the YAP signaling pathway. Lei Luo, et al. Int J Med Sci. 2023;20(2):194-205. PMC9925983, F5
Automatic matches of the figure's words to Homo sapiens gene names (unchecked): MST1, STK4, STK3, TAFAZZIN, WWTR1, YAP1, PRKAA1, PRKAA2, PRKAB1, PRKAB2, PRKAG1, PRKAG2, PRKAG3, CXCL10, MOB4, MOB1A, SGMS1, MOB1B, YWHAQ, LATS1, LATS2, TEAD1, TEAD2, TEAD3, TEAD4

Caption: Klotho promotes AMPK activity and maintains renal vascular structural integrity by regulating the YAP signaling pathway.
